L-valine biosynthesis in Mycobacterium sp. (strain KMS)

Class: Amino-acid biosynthesis

Sub-pathway: L-valine from pyruvate
Step 2 of 4: Ketol-acid reductoisomerase (NADP(+)), gene ilvC (Mkms_1954), UniProt A1UE95, EC 1.1.1.86
  (2R)-2,3-dihydroxy-3-methylbutanoate + NADP(+) = (2S)-2-acetolactate + NADPH + H(+) [RHEA:22068]
  (2R,3R)-2,3-dihydroxy-3-methylpentanoate + NADP(+) = (S)-2-ethyl-2-hydroxy-3-oxobutanoate + NADPH + H(+) [RHEA:13493]
  Cofactors: Mg(2+)
  Evidence for the pathway: by sequence model
